(Gal)1 (GalNAc)1 (Neu5Ac)1
KEGG glycan G00378

Properties:
- Mass: 674.6
- Composition: (Gal)1 (GalNAc)1 (Neu5Ac)1

References:
- Savage AV et al. Structure determination of five sialylated trisaccharides with core types 1, 3 or 5 isolated from bovine submaxillary mucin. Eur J Biochem 192:427-32 (1990) PMID:2209597
- Nasir-Ud-Din et al. Structure of sialyloligosaccharides isolated from bonnet monkey (Macaca radiata) cervical mucus glycoproteins exhibiting multiple blood group activities. J Biol Chem 261:1992-7 (1986) PMID:3944123
- Capon C et al. Sulfated lewis X determinants as a major structural motif in glycans from LS174T-HM7 human colon carcinoma mucin. J Biol Chem 272:31957-68 (1997) PMID:9405387
- Wuttke M et al. Structural characterization of human recombinant and bone-derived bone sialoprotein. Functional implications for cell attachment and hydroxyapatite binding. J Biol Chem 276:36839-48 (2001) PMID:11459848
- Capon C et al. Sd(a)-antigen-like structures carried on core 3 are prominent features of glycans from the mucin of normal human descending colon. Biochem J 358:657-64 (2001) PMID:11577689
- Backstrom M et al. Recombinant MUC1 mucin with a breast cancer-like O-glycosylation produced in large amounts in Chinese-hamster ovary cells. Biochem J 376:677-86 (2003) PMID:12950230
- Yurewicz EC et al. Structural studies of sialylated oligosaccharides of human midcycle cervical mucin. J Biol Chem 262:4733-9 (1987) PMID:3558366
- Nasir-Ud-Din et al. Structure of sialyloligosaccharides isolated from bonnet monkey (Macaca radiata) cervical mucus glycoproteins exhibiting multiple blood group activities. J Biol Chem 261:1992-7 (1986) PMID:3944123
